HIF, hypoxia and the role of angiogenesis in non-small cell lung cancer
HIF, hypoxia and the role of angiogenesis in non-small cell lung cancer. Autumn L Jackson, et al. Expert Opin Ther Targets. ;14(10):1047-1057. PMC3646329, Figure 2

Intratumoral hypoxia is found relatively frequently in NSCLC, and hypoxia --inducible factor (HIF) is a well-known regulator of VEGF levels. A number of other molecular alterations exist that probably lead to VEGF upregulation in NSCLC such as activation of the MEK/ERK and PI3K pathways via activating mutations of KRAS, EGFR and PI3K or loss of phosphatase and tensin homologue (PTEN). A second common route to VEGF upregulation in NSCLC is activation of the mammalian target of rapamycin (mTOR) pathway. Activation of mTOR is known to increase HIF and VEGF levels both transcriptionally and translationally, and in NSCLC mTOR can be activated by loss of the tuberous sclerosis complex, deletion of PTEN, or via inactivating mutations of the LKB1 tumor suppressor gene. Activating events are shown in green. Loss of function events in blue. AMPK: AMP-activated protein kinase.

Text mining of the figure suggests these Homo sapiens genes: EGFR, KRAS, PTEN, BRAF, TSC2, TSC1
